Pathway: L-asparagine biosynthesis
Organism: Escherichia coli O6:H1 (strain CFT073 / ATCC 700928 / UPEC)

Class: Amino-acid biosynthesis

Sub-pathway: L-asparagine from L-aspartate (ammonia route)
Step 1 of 1: Aspartate--ammonia ligase, gene asnA (c4672), UniProt P63623, EC 6.3.1.1
  L-aspartate + NH4(+) + ATP = L-asparagine + AMP + diphosphate + H(+) [RHEA:11372]
  Location: Cytoplasm
  Evidence for the pathway: by sequence model
